Candidate Homo sapiens genes, from OCR of the figure and alias matching: NFKB1, NFKB2, REL, RELA, RELB, CDH5, ACTA1, ACTA2, ACTG1, ACTB, ACTC1, ACTG2, VEGFD, VEGFB, PGF, VEGFA, VEGFC, TNF, TEK, KDR

Caption: VEGF and TNF signaling in retinal vascular disease. Increased expression of angiogenic and inflammatory factors (such as VEGF and TNFα) are associated with retinal vascular diseases. (1) The binding of VEGF to VEGFR2 in complex with αvβ3 integrin stimulates the autophosphorylation of VEGFR2 and the activation of downstream cellular processes. (2) These processes include the induction of migration and proliferation important for angiogenesis and the reorganization of diffuse actin into stress fibers and the internalization of cell–cell adhesion proteins that result in increased permeability. (3) VEGFR2 signaling also stimulates the release of Ang2 from Weibel-Palade bodies, which then competes with Ang1 to bind to Tie2 and reduce the associated signaling pathways related to vascular stability and anti-permeability. (4) With respect to inflammatory signaling, the binding of TNFα to the TNFR also stimulates the release of Ang2 from Weibel-Palade bodies (5) and reduces the activation of Tie2. This not only reduces the vessel stabilizing pathways mentioned above but also blocks the anti-inflammatory activity of the Tie2 receptor as well. (6) The activation of the TNFR pathway by TNFα also stimulates the relocation of NF-κB to the nucleus where it functions as a transcription factor to induce the expression of numerous inflammation-associated genes. (7) Among other functions, the initiation of inflammation stimulates increased permeability within blood vessels
Paper: The Tie2 signaling pathway in retinal vascular diseases: a novel therapeutic target in the eye. Quan Dong Nguyen, et al. Int J Retina Vitreous. 2020;6:48. PMC7557096, F1
Pathway figure: VEGF and TNF signaling in retinal vascular disease
